Chlorodiphenyl (54% Chlorine)
Rattus, Comparative Toxicogenomics Database, MeSH D020111

Chlorodiphenyl (54% Chlorine) results in increased expression of:
- AHR (PMID 15869859)
